Fatty acid biosynthesis in Pseudomonas putida (strain GB-1)

Class: Lipid metabolism

Member: Acyl carrier protein, gene acpP (PputGB1_1491), UniProt B0KF56
  Location: Cytoplasm
  Function: Carrier of the growing fatty acid chain in fatty acid biosynthesis.
  Evidence for the pathway: by sequence model
Member: 3-hydroxydecanoyl-[acyl-carrier-protein] dehydratase, gene fabA (PputGB1_3745), UniProt B0KNV6, EC 4.2.1.59, 5.3.3.14
  a (3R)-hydroxyacyl-[ACP] = a (2E)-enoyl-[ACP] + H2O [RHEA:13097]
  (3R)-hydroxydecanoyl-[ACP] = (2E)-decenoyl-[ACP] + H2O [RHEA:41860]
  (2E)-decenoyl-[ACP] = (3Z)-decenoyl-[ACP] [RHEA:23568]
  Location: Cytoplasm
  Evidence for the pathway: by sequence model
Member: Enoyl-[acyl-carrier-protein] reductase [NADH], gene fabV (PputGB1_4621), UniProt B0KGW2, EC 1.3.1.9
  a 2,3-saturated acyl-[ACP] + NAD(+) = a (2E)-enoyl-[ACP] + NADH + H(+) [RHEA:10240]
  Function: Involved in the final reduction of the elongation cycle of fatty acid synthesis (FAS II). Catalyzes the reduction of a carbon-carbon double bond in an enoyl moiety that is covalently linked to an acyl carrier protein (ACP).
  Evidence for the pathway: by sequence model
